Pathway figure: Signaling pathways involved in synaptic plasticity and neuroglia functions with associated molecules and cellular tasks (analysis based on Ingenuity IPA software)
Paper: Abnormal MicroRNA Expression in Ts65Dn Hippocampus and Whole Blood: Contributions to Down Syndrome Phenotypes. Jennifer Keck-Wherley, et al. Dev Neurosci. 2011 Nov;33(5):451-467. PMC3254042, Fig. 7
Automatic matches of the figure's words to Homo sapiens gene names (unchecked): EGF, GRB2, BRAF, PTEN, MTOR, MDM2

Caption: Schematic representation of signaling pathways involved in synaptic plasticity and neuroglia functions with associated molecules and cellular tasks (analysis based on Ingenuity IPA software). A number of component genes in the pathway are potential contributors to the DS phenotype.
